Organism: Bacillus subtilis 168
Source: SubtiWiki functional category

Genes and their functions:
- fecC (BSU_07520): iron uptake
   product: iron/ citrate ABC transporter (binding protein)
   localization: associated to the membrane (via fecD-fecE) [PMID 10092453, 18763711]; extracellular (signal peptide) [PMID 18957862], lipid modification as retention signal
- fecD (BSU_07510): acquisition of iron
   product: iron/citrate ABC transporter (permease)
   localization: cell membrane [PMID 10092453]
- fecE (BSU_07500): iron uptake
   product: iron/citrate ABC transporter (permease)
   localization: cell membrane [PMID 10092453]
- fecF (BSU_07490): iron uptake
   product: iron/citrate ABC transporter (ATP-binding protein)
   EC: 3.6.3.-
   localization: associated to the membrane (via fecD-fecE) [PMID 10092453]
- feuA (BSU_01630): acquisition of iron
   product: ABC transporter for the siderophores Fe-enterobactin and Fe-bacillibactin (binding protein) [PMID 28283524]
   modification: FeuA is a lipoprotein with a N-acetyl-S-diacyl-glyceryl-cysteine structure  [PMID 22303020]
   localization: associated to the membrane (lipoprotein) [PMID 22303020]; extracellular (signal peptide) [PMID 18957862]
- feuB (BSU_01620): acquisition of iron
   product: ABC transporter for the siderophores Fe-enterobactin and Fe-bacillibactin (integral membrane protein)
   localization: cell membrane [PMID 10092453]
- feuC (BSU_01610): acquisition of iron
   product: ABC transporter for the siderophores Fe-enterobactin and Fe-bacillibactin (integral membrane protein)
   localization: cell membrane [PMID 10092453]
- fhuB (BSU_33310): siderophore uptake
   product: hydroxamate siderophore ABC transporter  (ferrichrome und ferrioxamine) (permease)
   localization: cell membrane (according to UniProt)
- fhuC (BSU_33290): siderophore uptake
   product: hydroxamate siderophore ABC transporter (ATP-binding protein) (ferrichrome und ferrioxamine)
   EC: 3.6.3.34
   reaction: ATP + H2O + Fe3+-hydroxamate complex-[hydroxamate-binding protein](Side 1) => ADP + phosphate + Fe3+-hydroxamate complex(Side 2) + [hydroxamate-binding protein] (according to UniProt)
   localization: cell membrane (according to UniProt)
- fhuD (BSU_33320): siderophore uptake
   product: hydroxamate siderophore ABC transporter (only ferrichrome) (binding protein)
   localization: cell membrane (according to Swiss-Prot),  extracellular (signal peptide) [PMID 18957862]
- fhuG (BSU_33300): siderophore uptake
   product: hydroxamate siderophore ABC transporter (ferrichrome und ferrioxamine) (permease)
   localization: cell membrane (according to UniProt)
- fpbN (BSU_03800): acquisition of iron
   product: petrobactin ABC transporter (permease)
   reaction: uptake of the siderophore petrobactin [PMID 19955416]
   localization: cell membrane [PMID 10092453]
- fpbO (BSU_03810): acquisition of iron
   product: petrobactin ABC transporter (permease)
   reaction: uptake of the siderophore petrobactin [PMID 19955416]
   localization: cell  membrane [PMID 10092453]
- fpbP (BSU_03820): acquisition of iron
   product: petrobactin ABC transporter (ATP-binding protein)
   reaction: uptake of the siderophore petrobactin [PMID 19955416]; Fe(III)-siderophore + ATP + H2O => Fe(III)-siderophore + ADP + H+ + phosphate (according to UniProt)
   localization: associated to the membrane (via fpbN-fpbO) [PMID 10092453]
- fpbQ (BSU_03830): acquisition of iron
   product: petrobactin ABC transporter (binding protein)
   reaction: uptake of the siderophore petrobactin [PMID 19955416]
   localization: associated to the membrane (via fpbN-fpbO) [PMID 10092453, 18763711]; extracellular (signal peptide) [PMID 18957862]
- yfhA (BSU_08460): acquisition of iron
   product: ABC transporter for the siderophore schizokinen and arthrobactin (permease)
   localization: cell membrane [PMID 10092453]
- yfiY (BSU_08440): acquisition of iron
   product: ABC transporter for the siderophore schizokinen and arthrobactin (binding protein)
   modification: phosphorylation on (Ser-290 OR Thr-302) [PMID 17218307]
   localization: associated to the membrane (via yfhA-yfiZ) [PMID 10092453, 18763711]; extracellular (signal peptide) [PMID 18957862]
- yfiZ (BSU_08450): acquisition of iron
   product: ABC transporter for the siderophore schizokinen and arthrobactin (permease)
   localization: cell membrane [PMID 10092453]
- yhfQ (BSU_10330): iron uptake
   product: iron/ citrate ABC transporter (solute-binding protein)
   localization: associated to the membrane (via fecD-fecE) [PMID 10092453, 18763711]
- yusV (BSU_32940): acquisition of iron
   product: ABC transporter for the siderophores Fe-enterobactin, Fe-bacillibactin, schizokinen and arthrobactin  (ATP-binding protein)
   reaction: ATPase for the feuA-feuB-feuC siderophore ABC transporter and for the yfhA-yfiY-yfiZ siderophore ABC transporter
   localization: associated to the membrane (via feuB-feuC and yfhA-yfiZ) [PMID 10092453]
- yxeB (BSU_39610): siderophore uptake
   product: hydroxamate siderophore ABC transporter
   localization: extracellular (signal peptide) [PMID 18957862]; membrane, lipid modification as retention signal [PMID 18763711]
- efeB (BSU_38260): ferrous iron conversion
   product: heme peroxidase in elemental iron uptake
   EC: 1.11.1.-
   reaction: oxidizes ferrous iron to ferric iron for uptake by efeO-efeU [PMID 23764491]; eliminates reactive oxygen species that accumulate in the presence of ferrous iron [PMID 23764491]; peroxide detoxification under microaerobic conditions [PMID 23764491]
   cofactors: protoheme IX [PMID 23764491]
   effectors: activity is increased in the presence of efeO due to the displacement of ferric iron [PMID 23764491]
   localization: extracellular, secreted by the tatAY-tatCY complex [PMID 15554971]; tatAY-tatCY-dependent export of efeB requires a functional wprA [PMID 23180473]; forms a membrane-bound complex with efeU and efeO for iron uptake [PMID 23180473, 23764491]; attached to the membrane via efeU [PMID 23764491]
- efeO (BSU_38270): elemental iron uptake
   product: elemental iron uptake system (binding protein)
   reaction: binds ferric iron (Fe(III)) with strong selectivity [PMID 23764491]
   localization: membrane [PMID 18763711]; extracytosolic lipoprotein [PMID 23764491]
- efeU (BSU_38280): elemental iron uptake
   product: elemental iron uptake system (permease)
   localization: cell membrane (according to UniProt)
- besA (BSU_32010): iron acquisition
   product: ferri-bacillibactin esterase
   reaction: catalyses ferri-bacillibactin hydrolysis leading to cytosolic iron release [PMID 28283524]
   localization: cytoplasm (according to UniProt)
- btr (BSU_01640): regulation of iron acquisition
   product: transcription activator (AraC family)
   reaction: binding of a direct repeat in the feuA promoter region and transcription activation of the feuA-feuB-feuC-ybbA operon in the presence of bacillibactin or enterobactin [PMID 17725565, 22210890]
   cofactors: enterobactin, bacillibactin (co-activators) [PMID 17725565]
   effectors: enterobactin, bacillibactin (co-activators) [PMID 17725565]
- cypX (BSU_35060): biosynthesis of the extracellular iron chelator pulcherrimin
   product: cytochrome P450, cyclo-l-leucyl-l-leucyl dipeptide oxidase
   reaction: implicated in the three-step oxidative transformation of the diketopiperazine cyclo-l-leucyl-l-leucyl into pulcherriminic acid [PMID 20690619]; cyclo(L-leucyl-L-leucyl) + 4 H+ + 3 O2 + 6 reduced [2Fe-2S]-[ferredoxin] => 4 H2O + 6 oxidized [2Fe-2S]-[ferredoxin] + pulcherriminic acid (according to UniProt)
- dhbA (BSU_32000): biosynthesis of the siderophore bacillibactin
   product: 2,3-dihydro-2,3-dihydroxybenzoate dehydrogenase
   EC: 1.3.1.28
   reaction: (2S,3S)-2,3-dihydroxy-2,3-dihydrobenzoate + NAD+ => 2,3-dihydroxybenzoate + H+ + NADH (according to UniProt)
   localization: cytoplasm (according to Swiss-Prot)
- dhbB (BSU_31970): biosynthesis of the siderophore bacillibactin
   product: isochorismatase
   EC: 3.3.2.1
   reaction: Isochorismate + H2O => 2,3-dihydroxy-2,3-dihydrobenzoate + pyruvate (according to UniProt)
- dhbC (BSU_31990): biosynthesis of the siderophore bacillibactin
   product: isochorismate synthase
   EC: 5.4.4.2
   reaction: Chorismate => isochorismate (according to UniProt)
   modification: phosphorylation on Ser-271 [PMID 17218307]
- dhbE (BSU_31980): biosynthesis of the siderophore bacillibactin
   product: 2,3-dihydroxybenzoate-AMP ligase (enterobactin synthetase component E)
   localization: cytoplasm (according to Swiss-Prot)
- dhbF (BSU_31960): biosynthesis of the siderophore bacillibactin
   modification: phosphorylation on Ser-988 AND Ser-996 [PMID 17218307]
   localization: membrane [PMID 18763711]
- dps (BSU_30650): iron storage, survival of of stress conditions
   product: mini-ferritin
- fbpA (BSU_04536): RNA chaperone
   product: fur-regulated basic protein, acts as RNA chaperone for fsrA
- fbpB (BSU_04530): RNA chaperone
   product: fur-regulated basic protein, acts as RNA chaperone for fsrA, response to iron limitation
- fbpC
- fpa (BSU_14840): control of iron homeostasis
   product: fur protein antirepressor
   reaction: binds Fe(II) [PMID 39440976]; binds fur in the absence of iron to inhibit its DNA-binding activity and to induce genes of the Fur regulon for the Acquisition of iron [PMID 39251624]
   essential: yes
- fur (BSU_23520): regulation of iron homoeostasis
   product: transcriptional repressor Fur family
   reaction: binds promoter regions of genes and operons of the Fur regulon to repress or stimulate transcription of the target genes [PMID 39251624]
   effectors: DNA binding activity (repression) is triggered in the presence of Fe2+ [PMID 23057863]; in the absence of Fe2+, apo-fpa binds to fur and prevents its activity [PMID 39251624]
   localization: cytoplasm (according to Swiss-Prot)
- hmoA (BSU_07150): degradation of heme
   product: heme monooxygenase
   reaction: binds hemin in vitro with ~1:1 stoichiometry and degrades hemin in the presence of an electron donor [PMID 21873409]; heme b + 3 O2 + 3 reduced [NADPH—hemoprotein reductase] => biliverdin IXα + CO + Fe2+ + H+ + 3 H2O + 3 oxidized [NADPH—hemoprotein reductase] (according to UniProt)
   localization: cytoplasm (according to Swiss-Prot)
- hmoB (BSU_10100): degradation of heme, acquisition of iron
   product: heme monooxygenase
   reaction: binds hemin in vitro with ~1:1 stoichiometry and degrade hemin in the presence of an electron donor [PMID 21873409]; heme b + 3 O2 + 3 reduced [NADPH—hemoprotein reductase] => biliverdin IXα + CO + Fe2+ + H+ + 3 H2O + 3 oxidized [NADPH—hemoprotein reductase] (according to UniProt)
- mrgA (BSU_32990): iron storage,
   product: mini-ferritin, DNA-binding stress protein
   reaction: forms highly stable, multimeric protein-DNA complexes which protect against oxidative killing
   cofactors: contains an iron-sulfur cluster
- pchR (BSU_35080): control of pulcherriminic acid biosynthesis
   product: transcription factor (MarR family)
   reaction: binds to the promoter region of the yvmC-cypK operon to prevent its expression [PMID 40595503]
   effectors: pulcherriminic acid in complex with Fe(3+) acts as molecular inducer [PMID 40595503]
- ybbA (BSU_01600): iron acquisition from enterobactin [PMID 28283524]
   product: enterobactin esterase [PMID 28283524]
- ymfD (BSU_16825): iron acquisition
   product: bacillibactin exporter
   localization: cell membrane (according to UniProt)
- yvmA (BSU_35090): biosynthesis of the extracellular iron chelator pulcherrimin
   product: pulcherriminic acid exporter
   reaction: export of pulcherriminic acid [PMID 37468524]
   localization: cell membrane (according to UniProt)
- yvmC (BSU_35070): biosynthesis of the extracellular iron chelator pulcherrimin
   product: cyclodipeptide synthase
   reaction: synthesis of the cyclic dipeptide cyclo-L-leucyl-L-leucyl with the corresponding charged tRNAs as substrates in an ATP-dependent manner [PMID 19430487]; 2 L-leucyl-tRNALeu => cyclo(L-leucyl-L-leucyl) + 2 H+ + 2 tRNALeu (according to UniProt)

The category is: Acquisition of iron

Parent categories: Cellular processes > Homeostasis

Sub-categories: ABC transporters for the uptake of iron/ siderophores; Acquisition of iron / Other; Elemental iron transport system
